Complex: Cd2ap-Fyn complex
Species: Mus musculus
Database: CORUM
Description: CD2AP associates with Fyn and Synpo but not with Neph1.The association of Fyn with CD2AP is probably mediated by the SH3 domain of Fyn binding to proline sequences in CD2AP.
Functions: protein binding
Disease: Combinations of Cd2ap heterozygosity and heterozygosity Fyn proto-oncogene (Fyn) but not kin of IRRE like 1 (Neph1) resulted in spontaneous proteinuria and in FSGS-like glomerular damage.
Cell line: kidney
Purification: coimmunoprecipitation
Reference: PMID 16628251

Subunits (2):
- Fyn (Fyn proto-oncogene, Src family tyrosine kinase): Tyrosine-protein kinase Fyn
- Cd2ap (CD2-associated protein): CD2-associated protein
